RHEA:32711: (3R)-hydroxyacyl-CoA dehydrogenase

Enzyme classification: EC 1.1.1.n12, (3R)-hydroxyacyl-CoA dehydrogenase
Equation: a (3R)-3-hydroxyacyl-CoA + NAD(+) = a 3-oxoacyl-CoA + NADH + H(+)
Left side:
- a (3R)-3-hydroxyacyl-CoA [(R)-3-hydroxyacyl-CoA(4−)]: CHEBI:57319; formula C24H35N7O18P3SR, charge -4; SMILES [1*][C@@H](O)CC(=O)SCCNC(=O)CCNC(=O)[C@H](O)C(C)(C)COP(=O)([O-])OP(=O)([O-])OC[C@H]1O[C@@H](n2cnc3c(N)ncnc32)[C@H](O)[C@@H]1OP(=O)([O-])[O-]
- NAD(+) [NAD(1−)]: CHEBI:57540; formula C21H26N7O14P2, charge -1; SMILES NC(=O)c1ccc[n+]([C@@H]2O[C@H](COP(=O)([O-])OP(=O)([O-])OC[C@H]3O[C@@H](n4cnc5c(N)ncnc54)[C@H](O)[C@@H]3O)[C@@H](O)[C@H]2O)c1
Right side:
- a 3-oxoacyl-CoA [3-oxoacyl-CoA(4−)]: CHEBI:90726; formula C24H33N7O18P3SR, charge -4; SMILES *C(=O)CC(=O)SCCNC(=O)CCNC(=O)[C@H](O)C(C)(C)COP(=O)([O-])OP(=O)([O-])OC[C@H]1O[C@@H](n2cnc3c(N)ncnc32)[C@H](O)[C@@H]1OP(=O)([O-])[O-]
- NADH [NADH(2−)]: CHEBI:57945; formula C21H27N7O14P2, charge -2; SMILES NC(=O)C1=CN([C@@H]2O[C@H](COP(=O)([O-])OP(=O)([O-])OC[C@H]3O[C@@H](n4cnc5c(N)ncnc54)[C@H](O)[C@@H]3O)[C@@H](O)[C@H]2O)C=CC1
- H(+) [hydron]: CHEBI:15378; formula H, charge 1; SMILES [H+]
Reaction SMILES (left to right): [1*][C@@H](O)CC(=O)SCCNC(=O)CCNC(=O)[C@H](O)C(C)(C)COP(=O)([O-])OP(=O)([O-])OC[C@H]1O[C@@H](N2C=NC3=C2N=CN=C3N)[C@H](O)[C@@H]1OP(=O)([O-])[O-].NC(=O)C1=CC=C[N+]([C@@H]2O[C@H](COP(=O)([O-])OP(=O)([O-])OC[C@H]3O[C@@H](N4C=NC5=C4N=CN=C5N)[C@H](O)[C@@H]3O)[C@@H](O)[C@H]2O)=C1>>*C(=O)CC(=O)SCCNC(=O)CCNC(=O)[C@H](O)C(C)(C)COP(=O)([O-])OP(=O)([O-])OC[C@H]1O[C@@H](N2C=NC3=C2N=CN=C3N)[C@H](O)[C@@H]1OP(=O)([O-])[O-].NC(=O)C1=CN([C@@H]2O[C@H](COP(=O)([O-])OP(=O)([O-])OC[C@H]3O[C@@H](N4C=NC5=C4N=CN=C5N)[C@H](O)[C@@H]3O)[C@@H](O)[C@H]2O)C=CC1.[H+]
Status: approved, chemically balanced.
Gene Ontology function: GO:0106386 (3R)-3-hydroxyacyl-CoA dehydrogenase (NAD+) activity
Cross-references: MetaCyc RXN66-485
General form of 6 reaction(s):
- (4E,8E)-10-(4-hydroxy-6-methoxy-7-methyl-3-oxo-1,3-dihydro-2-benzofuran-5-yl)-(3R)-hydroxy-4,8-dimethyldeca-4,8-dienoyl-CoA + NAD(+) = (4E,8E)-10-(4-hydroxy-6-methoxy-7-methyl-3-oxo-1,3-dihydro-2-benzofuran-5-yl)-3-oxo-4,8-dimethyldeca-4,8-dienoyl-CoA + NADH + H(+) (RHEA:67220)
- (6E)-8-(4-hydroxy-6-methoxy-7-methyl-3-oxo-1,3-dihydro-2-benzofuran-5-yl)-(3R)-hydroxy-2,6-dimethyloct-6-enoyl-CoA + NAD(+) = (6E)-8-(4-hydroxy-6-methoxy-7-methyl-3-oxo-1,3-dihydro-2-benzofuran-5-yl)-3-oxo-2,6-dimethyloct-6-enoyl-CoA + NADH + H(+) (RHEA:67232)
- a very-long-chain (3R)-3-hydroxyacyl-CoA + NAD(+) = a very-long-chain 3-oxoacyl-CoA + NADH + H(+) (RHEA:78871)
- a medium-chain (3R)-hydroxyacyl-CoA + NAD(+) = a medium-chain 3-oxoacyl-CoA + NADH + H(+) (RHEA:78875)
- a short-chain (3R)-hydroxy fatty acyl-CoA + NAD(+) = a short-chain 3-oxoacyl-CoA + NADH + H(+) (RHEA:78879)
- a long-chain (3R)-hydroxyacyl-CoA + NAD(+) = a long-chain 3-oxo-fatty acyl-CoA + NADH + H(+) (RHEA:78935)

Enzymes curated in Swiss-Prot (12 proteins, 9 organisms):
- Drosophila melanogaster (Fruit fly): Mfe2, Peroxisomal multifunctional enzyme type 2 (Q9VXJ0; experimental; PMID:21320074)
- Homo sapiens (Human): HSD17B4, Peroxisomal multifunctional enzyme type 2 (P51659; physiological direction left-to-right; experimental; PMID:10671535, PMID:9089413, PMID:15060085); HSD17B8, (3R)-3-hydroxyacyl-CoA dehydrogenase (Q92506; physiological direction left-to-right; experimental; PMID:19571038, PMID:25203508)
- Candida tropicalis (Yeast): Peroxisomal hydratase-dehydrogenase-epimerase (P22414)
- Canis lupus familiaris (Dog) (Canis familiaris): HSD17B8, (3R)-3-hydroxyacyl-CoA dehydrogenase (Q5TJF5; physiological direction left-to-right; by similarity)
- Mus musculus (Mouse): Hsd17b8, (3R)-3-hydroxyacyl-CoA dehydrogenase (P50171; physiological direction left-to-right; by similarity); Hsd17b4, Peroxisomal multifunctional enzyme type 2 (P51660; physiological direction left-to-right; by similarity)
- Neurospora crassa (strain ATCC 24698 / 74-OR23-1A / CBS 708.71 / DSM 1257 / FGSC 987): fox-2, Peroxisomal hydratase-dehydrogenase-epimerase (Q01373)
- Rattus norvegicus (Rat): Hsd17b4, Peroxisomal multifunctional enzyme type 2 (P97852; physiological direction left-to-right; by similarity); Hsd17b8, (3R)-3-hydroxyacyl-CoA dehydrogenase (Q6MGB5; physiological direction left-to-right; by similarity)
- Saccharomyces cerevisiae (strain ATCC 204508 / S288c) (Baker's yeast): FOX2, Peroxisomal hydratase-dehydrogenase-epimerase (Q02207)
- Sus scrofa (Pig): HSD17B8, (3R)-3-hydroxyacyl-CoA dehydrogenase (Q9XT00; physiological direction left-to-right; by similarity)

Literature: PMID:21320074, PMID:8856068, PMID:9089413
